Pathway figure: Schematic representation of the NGF metabolic pathway under physiological conditions and its deregulation in the Alzheimer’s pathology, explaining the “trophic disconnect” of NGF-dependent cholinergic neurons of the basal forebrain
Paper: The Brain NGF Metabolic Pathway in Health and in Alzheimer’s Pathology. A. Claudio Cuello, et al. Front Neurosci. 2019;13:62. PMC6379336, F1
